NCF1: pathway-derived functional interactions
Reactome functional interaction network. Organism: Homo sapiens.

NCF1 is acted on by [activation] PAK1.
NCF1 is acted on by [catalysis, same complex, shared input] PIN1.
NCF1 is acted on by [catalysis] MAPK1, MAPK11, MAPK14, MAPK3, PRKCA, PRKCB, PRKCD, PRKCZ.
NCF1 is functionally linked, without direction, to [same complex, same reaction, shared input] CYBA, CYBB, RAC2, S100A8, S100A9.
NCF1 is functionally linked, without direction, to [same complex, same reaction] NCF2, NCF4.
NCF1 is functionally linked, without direction, to [same complex, shared input] RAC1, RAC3.
NCF1 is functionally linked, without direction, to [same complex] NOX3, NOXA1.